# Triosephosphate isomerase (gene TPI1, UniProt P00939, HMDBP13064); also called TIM, Methylglyoxal synthase, Triose-phosphate isomerase

Organism: Oryctolagus cuniculus
EC: 5.3.1.1, 4.2.3.3
Specific function: Triosephosphate isomerase is an extremely efficient metabolic enzyme that catalyzes the interconversion between dihydroxyacetone phosphate (DHAP) and D-glyceraldehyde-3-phosphate (G3P) in glycolysis and gluconeogenesis.It is also responsible for the non-negligible production of methylglyoxal a reactive cytotoxic side-product that modifies and can alter proteins, DNA and lipids.
Domains: TIM (PF00121)

## Reactions
Glyceraldehyde 3-phosphate = Dihydroxyacetone phosphate (experimental data; R01015)

## Pathways
Biosynthesis of amino acids (map01230); Carbon metabolism (map01200); Fructose and mannose metabolism (map00051); gluconeogenesis; glycolysis; Glycolysis / Gluconeogenesis (map00010); Inositol phosphate metabolism (map00562)

## Gene Ontology
Biological process: gluconeogenesis; multicellular organismal development; glycolysis; methylglyoxal biosynthetic process; glyceraldehyde-3-phosphate biosynthetic process
Cellular component: cytoplasm
Molecular function: protein homodimerization activity; triose-phosphate isomerase activity; ubiquitin protein ligase binding; methylglyoxal synthase activity

## References
PMID 21993624, PMID 1171682, PMID 6687628, PMID 4922541, PMID 7574709, PMID 14643664